Organism: Escherichia coli (strain SMS-3-5 / SECEC)

Member: Phosphatidylglycerol--prolipoprotein diacylglyceryl transferase, gene lgt (EcSMS35_2975), UniProt B1LR25, EC 2.5.1.145
  L-cysteinyl-[prolipoprotein] + a 1,2-diacyl-sn-glycero-3-phospho-(1'-sn-glycerol) = an S-1,2-diacyl-sn-glyceryl-L-cysteinyl-[prolipoprotein] + sn-glycerol 1-phosphate + H(+) [RHEA:56712]
  Location: Cell inner membrane; Multi-pass membrane protein
  Evidence for the pathway: by sequence model

Pathway: lipoprotein biosynthesis (diacylglyceryl transfer) (protein modification) in Escherichia coli (strain SMS-3-5 / SECEC).
